Curated chemical-gene interactions, Comparative Toxicogenomics Database
Organism: Canis lupus familiaris

Interactions in context:
- ABCC2 protein affects the transport of the compound (PMID 15507541)

Compound: temocaprilat (MeSH C069156)
